Pathway figure: Proposed model for the role of autophagy in HIV-induced pathology and HIV-induced metabolic dysfunction in astrocytes in the context of opioid abuse
Paper: Importance of Autophagy in Mediating Human Immunodeficiency Virus (HIV) and Morphine-Induced Metabolic Dysfunction and Inflammation in Human Astrocytes. Myosotys Rodriguez, et al. Viruses. 2017 Aug;9(8):201. PMC5580458, F5
Automatic matches of the figure's words to Homo sapiens gene names (unchecked): FAM20C, TMED2, TPPP, CHP1, NRSN1, H3P19, TNF, CXCL8, CCL2, NFKB1

Caption: Proposed model for the role of autophagy in HIV-induced pathology and HIV-induced metabolic dysfunction in astrocytes in the context of opioid abuse. Green arrows indicate an induction, red arrows indicate a reduction, and blue equal symbols indicate no significant role of the respective molecules. Blocking the autophagy pathway with siBeclin1 significantly decreased HIV and morphine-induced intracellular calcium release and glutamate uptake with minimal changes in RNS and ROS production. Silencing with siBeclin1 significantly decreased HIV production and HIV and morphine-induced cytokines and chemokine secretion. On the contrary, increasing autophagy with rapamycin significantly increased HIV and morphine-induced intracellular calcium release, restored glutamate uptake and showed minimal decrease in RNS and ROS production. Rapamycin increased HIV replication, and HIV and morphine-induced TNF-α and IL-8 release. These effects correlate with the modulation of the NF-κB pathway by the autophagy pathway.
